MNXR167347: reaction in the MetaNetX namespace

Reaction: dodecanoyl-CoA (MNXM1092909) + 1-hexadecanoyl-sn-glycero-3-phospho-(1D-myo-inositol) (MNXM1104719) = 1-hexadecanoyl-2-dodecanoyl-sn-glycero-3-phospho-(1D-myo-inositol) (MNXM680588) + CoA (MNXM727276)
Mass and charge balanced.

The same reaction in each source database:
- Rhea 37639: 1-hexadecanoyl-sn-glycero-3-phospho-(1D-myo-inositol) + dodecanoyl-CoA = 1-hexadecanoyl-2-dodecanoyl-sn-glycero-3-phospho-(1D-myo-inositol) + CoA
